Regulon: LexA regulon
Species: Cupriavidus taiwanensis
Database: RegPrecise 3
Biological process: SOS response
Effector: DNA damage
Regulator family: LexA
Regulator locus tag: RALTA_A1825
Regulog: LexA - Ralstonia
Regulator type: Transcription factor
Regulation mode: repressor
Size: 16 genes in 11 operons
Method: comparative genomics reconstruction; positions are relative to the first gene's start codon

Regulated operons:
- uvrD. Site: GGCTGTATGGATATACAGTT at -62 (score 5.6). Genes: uvrD (RALTA_A0247): ATP-dependent DNA helicase II.
- lexA. Sites: TACTGTATAAAATCACAGCA at -118 (score 5.4); TACTGTTTAAACATACAGTG at -98 (score 6). Genes: lexA (RALTA_A1825): SOS-response repressor and protease LexA (EC 3.4.21.88).
- PF06733. Site: TACTGTATATTTGTACAGTT at -88 (score 6.2). Genes: PF06733 (RALTA_B1170): DinG family ATP-dependent helicase CPE1197.
- dinD. Site: CACTGTATATTCATACAGTA at -68 (score 6.3). Genes: dinD (RALTA_A3210): DNA-damage-inducible protein, part of SOS response.
- BPSS1334. Sites: TACTGTATATATTTACAGTA at -67 (score 6.4); ACCTGTATGGATGAACAGTG at -48 (score 5.1). Genes: BPSS1334 (RALTA_B0767): Conserved hypothetical protein.
- recA-recX. Site: TACTGTTTTTTTATACAGTA at -159 (score 6.1). Genes: recA (RALTA_A0499): Recombinase A; recX (RALTA_A0500): Regulatory protein RecX.
- imuA-imuB-dnaE2. Site: TACTGTATAAATATACAGTT at -72 (score 6.3). Genes: imuA (RALTA_B0872): Predicted RecA/RadA recombinase; imuB (RALTA_B0873): DNA polymerase-like protein PA0670; dnaE2 (RALTA_B0874): macromolecule metabolism; macromolecule synthesis, modification; dna - replication, repair, restr./modif..
- imuA-imuB-dnaE2. Site: AACTGTATAAATATACAGTA at -41 (score 6.3). Genes: imuA (pRALTA_0101): Predicted RecA/RadA recombinase; imuB (pRALTA_0100): DNA polymerase-like protein PA0670; dnaE2 (pRALTA_0099): macromolecule metabolism; macromolecule synthesis, modification; dna - replication, repair, restr./modif..
- uvrA. Site: GACTGTATGGATGTACAGTG at -71 (score 5.7). Genes: uvrA (RALTA_B1379): Excinuclease ABC subunit A.
- H16_B2553. Site: GACTGTATATTCGTACAGTA at -42 (score 6). Genes: H16_B2553 (RALTA_B2284): Conserved hypothetical protein.
- H16_A1352. Site: TACTGTACATCCATACAGTA at -33 (score 5.9). Genes: H16_A1352 (RALTA_A1272): Conserved hypothetical protein.
